iberiotoxin
Bos taurus, Comparative Toxicogenomics Database, MeSH C064719

Effects on cell and tissue processes:
- iberiotoxin inhibits the reaction [15-Hydroxy-11 alpha,9 alpha-(epoxymethano)prosta-5,13-dienoic Acid results in decreased vasodilation], in Coronary Vessels (PMID 25576686)
